Inflammatory pathways and anti-inflammatory mechanisms modulated by natural products in gastric cancer
Natural Products Targeting Key Molecular Hallmarks in Gastric Cancer: Focus on Apoptosis, Inflammation, and Chemoresistance. Daniel Simancas-Racines, et al. Int J Mol Sci. 2026 Feb;27(3). PMC12897697, F2

Inflammatory pathways and anti-inflammatory mechanisms modulated by natural products in gastric cancer. This schematic illustrates the central inflammatory signaling axes involved in gastric carcinogenesis, including NF-κB activation through TNF-α/IKK signaling, COX-2-derived prostaglandin pathways, and IL-6-mediated JAK/STAT3 oncogenic transcription. Key natural compounds—curcumin, berberine, quercetin, EGCG, resveratrol, and ginsenosides—exert inhibitory effects on these nodes by reducing IKK phosphorylation, blocking STAT3 activation, suppressing COX-2 expression, decreasing cytokine release (TNF-α, IL-6, IL-1β), and modulating immune cell polarization. Crosstalk among NF-κB, COX-2/PGE2, and STAT3 pathways is shown to highlight the interconnected inflammatory microenvironment characteristic of gastric cancer [31,32,110,111,112,113]. Symbols and color coding: Molecular icons represent receptors, signaling complexes, transcription factors, and nuclear translocation for illustrative purposes. Colored arrows indicate pathway activation or inhibition as depicted in the figure. Green upward and downward arrows (↑/↓) denote upregulation or downregulation of the indicated molecular targets, respectively. Created in BioRender. Reytor, C. (2026) https://BioRender.com/saenqa1
